UBE2V1: innate immunity interactions
Curated in InnateDB. Organism: Homo sapiens.

Complex of 3 interactors (deubiquitination reaction; UBE2N as enzyme, UBE2V1 as enzyme, Traf6 as enzyme target). enzymatic study, PMID 21460221
Complex of 3 interactors (ubiquitination reaction; UBE2N as enzyme, UBE2V1 as enzyme). ubiquitinase assay, PMID 26101372
EGLN2 interacts with UBE2V1 (physical association). anti tag coimmunoprecipitation, epithelial cell, embryonic kidney cell line, PMID 24145445
UBE2V1 interacts with UBE2N (physical association). affinity chromatography technology, PMID 20613989; mass spectrometry studies of complexes, PMID 11057907; affinity chromatography technology, PMID 18678647; anti tag coimmunoprecipitation, epithelial cell, cervical cancer cell line, PMID 24145445